Curated chemical-gene interactions, Comparative Toxicogenomics Database
Organism: Rattus norvegicus

The compound results in increased expression of mRNA:
- Agt, Ren (PMID 16221218)
- Ace2 (PMID 15897343)

The compound results in increased activity of protein:
- Ace2 (PMID 16221218)

The compound results in decreased secretion of protein:
- Agt (PMID 15897343)

The compound results in increased secretion of protein alternative form:
- Agt (PMID 15897343)

Interactions in context:
- the compound inhibits the reaction [Sodium Fluoride results in decreased activity of ACHE protein] (PMID 31710167)
- [the compound co-treated with Losartan] results in increased expression of AGT mRNA (PMID 16221218)
- the compound inhibits the reaction [Doxorubicin results in increased expression of CD2AP protein] (PMID 16636307)
- [the compound co-treated with GH1 protein] inhibits the reaction [Doxorubicin results in decreased expression of TIMP1 protein] (PMID 20051877)
- [the compound co-treated with GH1 protein] inhibits the reaction [Doxorubicin results in increased expression of MMP2 protein] (PMID 20051877)
- [the compound co-treated with GH1 protein] inhibits the reaction [Doxorubicin results in increased expression of NOS2 mRNA] (PMID 20051877)
- the compound inhibits the reaction [Doxorubicin results in increased expression of HAVCR1 mRNA] (PMID 19225054)
- the compound inhibits the reaction [Doxorubicin results in increased expression of HAVCR1 protein] (PMID 19225054)
- the compound inhibits the reaction [Doxorubicin results in increased expression of HPSE protein] (PMID 19429930)
- [Spironolactone co-treated with the compound] inhibits the reaction [Doxorubicin results in increased expression of HPSE protein] (PMID 19429930)
- the compound inhibits the reaction [Doxorubicin results in increased expression of MMP2 protein] (PMID 20051877)
- the compound inhibits the reaction [Doxorubicin results in increased expression of NOS2 mRNA] (PMID 20051877)
- the compound inhibits the reaction [Doxorubicin results in decreased phosphorylation of NPHS1 protein] (PMID 19293598)
- the compound inhibits the reaction [Doxorubicin results in increased expression of NPHS1 protein] (PMID 16636307)
- the compound affects the reaction [Doxorubicin results in increased expression of NPHS2 mRNA] (PMID 16636307)
- the compound affects the reaction [Doxorubicin results in increased expression of NPHS2 protein] (PMID 16636307)
- [the compound co-treated with Losartan] results in increased expression of REN mRNA (PMID 16221218)
- the compound inhibits the reaction [Doxorubicin results in decreased expression of TIMP1 protein] (PMID 20051877)
- the compound inhibits the reaction [Doxorubicin results in decreased expression of VEGFA protein] (PMID 19293598)

Effects on cell and tissue processes:
- the compound inhibits the reaction [Norepinephrine results in increased apoptotic process], in Pulmonary Alveoli, Epithelial Cells, Cells, Cultured (PMID 11504689)
- the compound inhibits the reaction [Sodium Fluoride results in increased cell population proliferation], in Cerebral Cortex, Astrocytes (PMID 31710167)
- the compound inhibits the reaction [Sodium Fluoride affects exploration behavior] (PMID 31710167)
- the compound inhibits the reaction [[Sodium Fluoride affects glutathione biosynthetic process] which results in decreased abundance of Glutathione], in Brain (PMID 31710167)
- the compound inhibits the reaction [Sodium Fluoride results in decreased glutathione transferase activity], in Brain (PMID 31710167)
- the compound inhibits the reaction [[Sodium Fluoride affects hydrogen peroxide biosynthetic process] which results in increased abundance of Hydrogen Peroxide], in Brain (PMID 31710167)
- the compound inhibits the reaction [[Sodium Fluoride affects lipid catabolic process] which results in increased abundance of Malondialdehyde], in Brain (PMID 31710167)
- the compound inhibits the reaction [Sodium Fluoride results in increased microglial cell proliferation], in Cerebral Cortex, Microglia (PMID 31710167)
- the compound inhibits the reaction [[Sodium Fluoride affects nitric oxide metabolic process] which results in increased abundance of Nitric Oxide], in Brain (PMID 31710167)
- the compound inhibits the reaction [Sodium Fluoride results in increased protein oxidation], in Brain (PMID 31710167)
- AGT protein affects the reaction [the compound results in decreased regulation of blood pressure], in Cardiovascular System (PMID 10892668)
- CGS 24592 inhibits the reaction [the compound results in decreased regulation of blood pressure], in Cardiovascular System (PMID 10892668)
- Indomethacin inhibits the reaction [the compound results in decreased regulation of blood pressure], in Cardiovascular System (PMID 10892668)
- the compound affects regulation of blood pressure, in Cardiovascular System (PMID 15897343)
- [the compound co-treated with Losartan] affects regulation of blood pressure, in Cardiovascular System (PMID 15897343)
- the compound promotes the reaction [Losartan results in decreased regulation of blood pressure], in Cardiovascular System (PMID 10892668)
- the compound results in decreased regulation of blood pressure, in Cardiovascular System (PMID 10892668, 1535655, 15894900)
- the compound results in decreased regulation of organ growth, in Heart Ventricles (PMID 15894900)
- the compound results in decreased regulation of organ growth, in Heart (PMID 8586805)
- [the compound co-treated with Sodium Fluoride] results in increased superoxide dismutase activity, in Brain (PMID 31710167)

Compound: Lisinopril (MeSH D017706)
